SPC25: pathway-derived functional interactions
Reactome functional interaction network. Organism: Homo sapiens.

SPC25 is acted on by [catalysis, same complex, shared input] PLK1.
SPC25 is acted on by [catalysis] CCNB1, CCNB2, CDK1, ESPL1.
SPC25 is functionally linked, without direction, to [same complex, same reaction, shared input] CDC42, DIAPH2.
SPC25 is functionally linked, without direction, to [same complex, shared input] AHCTF1, AURKB, B9D2, BIRC5, BUB1, BUB1B, BUB3, CDC20, CDCA5, CDCA8, CENPA, CENPC, CENPE, CENPF, CENPH, CENPI, CENPK, CENPL, CENPM, CENPN, CENPO, CENPP, CENPQ, CENPS, CENPT, CENPU, CKAP5, CLASP1, CLASP2, CLIP1, DSN1, DYNC1H1, DYNC1I1, DYNC1I2, DYNC1LI1, DYNC1LI2, DYNLL1, DYNLL2, EML4, ERCC6L, INCENP, ITGB3BP, KIF18A, KIF2A, KIF2B, KIF2C, KNL1, KNTC1, MAD1L1, MAD2L1, MAPRE1, MIS12, NDC80, NDE1, NDEL1, NSL1, NUDC, NUF2, NUP107, NUP133, NUP160, NUP37, NUP43, NUP85, NUP98, PAFAH1B1, PDS5A, PDS5B, PMF1, PPP1CC, RAD21, RANBP2, RANGAP1, RCC2, RPS27, SEC13, SEH1L, SGO1, SGO2, SKA1, SKA2, SMC1A, SMC3, SPC24, SPDL1, STAG1, STAG2, TAOK1, WAPL, XPO1, ZW10, ZWILCH, ZWINT.